A biotransformation pathway from the EAWAG-BBD package
4-Alkylphenols are amphiphilic compounds commonly used as surfactants in many industrial production processes. They can have many functions, such as surfactants in a detergent or emulsifying agents in plastic or latex production. 4-Nonylphenols, an important class of 4-alkylphenols, have an estimated use of 650,000 tons annually ([http://www.ncbi.nlm.nih.gov/pubmed/11993862|Guenther et al., 2002]). This is a major concern as 4-nonylphenols are not easily degraded and their buildup can be toxic to an array of species from aquatic organisms to mammals ([http://www.ncbi.nlm.nih.gov/pubmed/9699867|Sonnenschein and Soto, 1998]). There can be as many as or more than forty isomers in technical grade 4-nonylphenol ([http://www.ncbi.nlm.nih.gov/pubmed/16427065|Moeder et al., 2006]). Microbes have evolved to biodegrade some of the relatively resilient 4-nonylphenol isomers. The process appears to depend on molecular oxygen ([http://www.ncbi.nlm.nih.gov/pubmed/15091914|Ekelund et al., 1993]), suggesting activation of the compound by incorporation of oxygen-bearing functional groups. To better understand 4-nonylphenol catabolism, one particular isomer, 4-(1-ethyl-1,4-dimethyl-pentylphenol) or NPL, is shown here in detail, with the R stereoisomer as the initial substrate. Both enantiomers are degraded, but not much is currently known regarding stereoselectivity. Sphingomonas spp. carry out the initial biodegradation of NPL. A major and a minor degradation pathway have been postulated, both ultimately leading to hydroquinone and a nonanol that retains the structure of the original nonyl side chain. Sphingomonas spp. can grow on the aromatic part as a carbon and energy source, but are not capable of further catabolizing the nonyl alcohol, and it is discarded as a non-catabolic byproduct ([http://www.ncbi.nlm.nih.gov/pubmed/15665329|Gabriel et al., 2005]). Both the minor and major pathways are catalyzed initially by an ipso-hydroxylation, i.e., hydroxylation at the anchor carbon atom of the alkyl substituent, forming 4-nonyl-4-hydroxy-cyclohexadienone ([http://www.ncbi.nlm.nih.gov/pubmed/15665329|Gabriel et al., 2005]). 18O-labeling experiments show that the ipso-hydroxy group is derived from molecular oxygen and that the major pathway for cleavage of the alkyl moiety is through cleaving the nonyl chain as alkyl cation (stabilized by the α-quaternary C atom of the nonyl group) and combination of the cation with a molecule of water to yield the nonyl alcohol and hydroquinone. In the minor pathway (not shown), a 1,2-C,O shift of the alkyl moiety is postulated to yield a 4-alkoxyphenol intermediate. A second ipso-hydroxylation leads to a hemiketal, which then spontaneously decomposes to p-benzoquinone and the nonyl alcohol. p-Quinone is quickly converted to hydroquinone by a reducing system ([http://www.ncbi.nlm.nih.gov/pubmed/17369338|Gabriel et al., 2007]).

Pathway: 4-(1-Ethyl-1,4-dimethyl-pentyl)phenol (enviPath, EAWAG-BBD).